D-ribose degradation in Yersinia pseudotuberculosis serotype IB (strain PB1/+)

Class: Carbohydrate metabolism

Sub-pathway: D-ribose 5-phosphate from beta-D-ribopyranose
Step 1 of 2: D-ribose pyranase, gene rbsD (YPTS_4164), UniProt B2K7I5, EC 5.4.99.62
  beta-D-ribopyranose = beta-D-ribofuranose [RHEA:25432]
  Location: Cytoplasm
  Evidence for the pathway: by sequence model
